Organism: Burkholderia lata (strain ATCC 17760 / DSM 23089 / LMG 22485 / NCIMB 9086 / R18194 / 383)

Sub-pathway: L-isoleucine from 2-oxobutanoate
Step 2 of 4: Ketol-acid reductoisomerase (NADP(+)), gene ilvC (Bcep18194_A5590), UniProt Q39ED2, EC 1.1.1.86
  (2R)-2,3-dihydroxy-3-methylbutanoate + NADP(+) = (2S)-2-acetolactate + NADPH + H(+) [RHEA:22068]
  (2R,3R)-2,3-dihydroxy-3-methylpentanoate + NADP(+) = (S)-2-ethyl-2-hydroxy-3-oxobutanoate + NADPH + H(+) [RHEA:13493]
  Cofactors: Mg(2+)
  Function: Involved in the biosynthesis of branched-chain amino acids (BCAA). Catalyzes an alkyl-migration followed by a ketol-acid reduction of (S)-2-acetolactate (S2AL) to yield (R)-2,3-dihydroxy-isovalerate. In the isomerase reaction, S2AL is rearranged via a Mg-dependent methyl migration to produce 3-hydroxy-3-methyl-2-ketobutyrate (HMKB). In the reductase reaction, this 2-ketoacid undergoes a metal-dependent reduction by NADPH to yield (R)-2,3-dihydroxy-isovalerate.
  Evidence for the pathway: by sequence model
Step 3 of 4: Dihydroxy-acid dehydratase 1, gene ilvD1 (Bcep18194_B1899), UniProt Q394V3, EC 4.2.1.9
  (2R)-2,3-dihydroxy-3-methylbutanoate => 3-methyl-2-oxobutanoate + H2O [RHEA:24809]
  (2R,3R)-2,3-dihydroxy-3-methylpentanoate => (S)-3-methyl-2-oxopentanoate + H2O [RHEA:27694]
  Cofactors: [2Fe-2S] cluster, Mg(2+)
  Evidence for the pathway: by sequence model
Step 3 of 4: Dihydroxy-acid dehydratase 2, gene ilvD2 (Bcep18194_A5793), UniProt Q39DS9, EC 4.2.1.9
  (2R)-2,3-dihydroxy-3-methylbutanoate => 3-methyl-2-oxobutanoate + H2O [RHEA:24809]
  (2R,3R)-2,3-dihydroxy-3-methylpentanoate => (S)-3-methyl-2-oxopentanoate + H2O [RHEA:27694]
  Cofactors: [2Fe-2S] cluster, Mg(2+)
  Function: Functions in the biosynthesis of branched-chain amino acids. Catalyzes the dehydration of (2R,3R)-2,3-dihydroxy-3-methylpentanoate (2,3-dihydroxy-3-methylvalerate) into 2-oxo-3-methylpentanoate (2-oxo-3-methylvalerate) and of (2R)-2,3-dihydroxy-3-methylbutanoate (2,3-dihydroxyisovalerate) into 2-oxo-3-methylbutanoate (2-oxoisovalerate), the penultimate precursor to L-isoleucine and L-valine, respectively.
  Evidence for the pathway: by sequence model

Pathway: L-isoleucine biosynthesis (amino-acid biosynthesis) in Burkholderia lata (strain ATCC 17760 / DSM 23089 / LMG 22485 / NCIMB 9086 / R18194 / 383).
